(GlcNAc)5(Man)3(Asn)1 (cpd21722) in ModelSEED biochemistry

KEGG G13030

Formed in:
- UDP-N-acetylglucosamine + (GlcNAc)4(Man)3(Asn)1 <=> UDP + (GlcNAc)5(Man)3(Asn)1 (rxn39841)
Consumed in:
- UDP-N-acetylglucosamine + (GlcNAc)5(Man)3(Asn)1 <=> UDP + (GlcNAc)6(Man)3(Asn)1 (rxn39843)